Pathway: alpha-ribazole biosynthesis
Organism: Salmonella arizonae (strain ATCC BAA-731 / CDC346-86 / RSK2980)

Class: Nucleoside biosynthesis

Sub-pathway: alpha-ribazole from 5,6-dimethylbenzimidazole
Step 1 of 2: Nicotinate-nucleotide--dimethylbenzimidazole phosphoribosyltransferase, gene cobT (SARI_00872), UniProt A9MLS8, EC 2.4.2.21
  5,6-dimethylbenzimidazole + nicotinate beta-D-ribonucleotide = alpha-ribazole 5'-phosphate + nicotinate + H(+) [RHEA:11196]
  Evidence for the pathway: by sequence model
